MNXR134933: 10-methyl-trans-dodec-2-enoyl-ACP:NAD+ oxidoreductase (A-specific)

Reaction: NADH (MNXM10) + 10-methyl-trans-dodec-2-enoyl-ACP (MNXM8004) = 10-methyl-dodecanoyl-ACP (MNXM8003) + NAD(+) (MNXM8)
Not balanced or not checked.
Compounds:
- NADH (MNXM10; chebi:57945), C21H27N7O14P2, charge -2, SMILES NC(=O)C1=CN([C@@H]2O[C@H](COP(=O)([O-])OP(=O)([O-])OC[C@H]3O[C@@H](N4C=NC5=C4N=CN=C5N)[C@H](O)[C@@H]3O)[C@@H](O)[C@H]2O)C=CC1
- 10-methyl-trans-dodec-2-enoyl-ACP (MNXM8004; seedM:cpd11510)
- 10-methyl-dodecanoyl-ACP (MNXM8003; seedM:cpd11511)
- NAD(+) (MNXM8; chebi:57540), C21H26N7O14P2, charge -1, SMILES NC(=O)C1=CC=C[N+]([C@@H]2O[C@H](COP(=O)([O-])OP(=O)([O-])OC[C@H]3O[C@@H](N4C=NC5=C4N=CN=C5N)[C@H](O)[C@@H]3O)[C@@H](O)[C@H]2O)=C1
EC numbers: 1.3.1.0

The same reaction in each source database:
- ModelSEED rxn05436 (10-methyl-trans-dodec-2-enoyl-ACP:NAD+ oxidoreductase (A-specific)): NADH + H+ + 10-methyl-trans-dodec-2-enoyl-ACP = NAD + 10-methyl-dodecanoyl-ACP
